Organism: multiple species (generic pathway)

Steps (the source gives no order; links and order are inferred where one step's product is used by another), forming a cycle whose starting point here is arbitrary:

1. Dissociation
Complex (CHT1/choline) → choline + CHT1
Location: axon terminus
Where:
  Complex (CHT1/choline) = complex of choline, CHT1
  CHT1: family of Homo sapiens SLC5A7, SLC6A8, SLC44A3; Anopheles gambiae AGAP002366; Bos taurus SLC5A7; Caenorhabditis briggsae A0AAE9EVA4; Caenorhabditis elegans cho-1; Canis lupus familiaris SLC5A7; Drosophila melanogaster ChT; Macaca mulatta SLC5A7, SLC44A3; Mus musculus Slc5a7, Slc6a8, Slc44a3; Pan troglodytes SLC5A7, SLC44A3; Rattus norvegicus Slc6a8, Slc5a7; Rhodopirellula baltica SH 1 cht1
Next: step 2, step 8

2. Heterodimer association
choline + Acetyl CoA → ACh
Location: axon terminus
Catalysed by: CAT
Where:
  CAT: family of Homo sapiens CHAT; Anopheles gambiae AGAP002370; Bos taurus CHAT; Caenorhabditis briggsae A0AAE9ES41; Caenorhabditis elegans B0395.3, cha-1; Canis lupus familiaris CHAT; Drosophila melanogaster ChAT; Gallus gallus CHAT; Macaca mulatta CHAT; Mus musculus Chat; Pan troglodytes CHAT; Rattus norvegicus Chat
Next: step 3

3. Heterodimer association
VAChT [synaptic vesicle] + ACh [axon terminus] → Complex (VAChT/ACh) [synaptic vesicle]
Where:
  VAChT: family of Homo sapiens SLC18A3; Anopheles gambiae AGAP002369, AGAP003684; Drosophila melanogaster prt, VAChT; Pan troglodytes SLC18A3; Rattus norvegicus Slc18a3; Schizosaccharomyces pombe 972h- SPCC18.02
  Complex (VAChT/ACh) = complex of VAChT, ACh
Next: step 4

4. Dissociation
Complex (VAChT/ACh) → ACh + VAChT
Location: synaptic vesicle
Next: step 5, step 3

5. Transport
ACh [synaptic vesicle] → ACh
Activators (+): SNARE COMPLEX [synaptic vesicle]
Where:
  SNARE COMPLEX: family of Homo sapiens STX16, VAMP1, VAMP2, STX19, STX1A, STX1B, SNAP23, VAMP3, SNAP25, VAMP8, STX11, STX4, SNAP29; Arabidopsis thaliana SYP41, SYP122, SYP132, SNAP33, SNAP29, SYP121, SYP42, SYP131, SNAP30, SYP124, SYP123; Aspergillus nidulans FGSC A4 ANIA_08769; Bos taurus VAMP2, VAMP8, VAMP1, STX16, VAMP3, SNAP25; Caenorhabditis briggsae A0AAE9FKB5, A0AAE9JL12; Caenorhabditis elegans snap-29, syx-16, ric-4, syx-3, unc-64, snb-1, syx-4, syx-2, aex-4; Canis lupus familiaris STX16, VAMP8, STX4; Danio rerio vamp8, snap25a, snap25b; Drosophila melanogaster Syx16, Snap24, Snap25, nSyb, Syb, Snap29, Syx1A, Syx4; Gallus gallus SNAP25, STX2; Giardia lamblia ATCC 50803 GL50803_003869, GL50803_0096994, GL50803_007309; Macaca mulatta SNAP29, STX11, STX1A, STX1B, SNAP23, VAMP2, SNAP25, VAMP8; Monodelphis domestica F6XYX9, SNAP25, F6WJB1, STX3; Mus musculus Stx3, Stx16, Stx2, Vamp1, Snap23, Stx19, Stx11, Vamp3, Vamp2, Vamp8, Stx4a, Snap29, Snap25, Stx1b; Neurospora crassa OR74A syn-2, syn-1; Ornithorhynchus anatinus STX16, SNAP25; Pan troglodytes VAMP2, SNAP29, STX11, SNAP25, STX19, VAMP3, SNAP23, STX1A; Plasmodium falciparum 3D7 PF3D7_0210700; Rattus norvegicus Vamp2, Snap29, Stx4, Stx1a, Stx3, Stx2, Stx1b, Stx16, Vamp3, Vamp8, Vamp1; Saccharomyces cerevisiae S288C SSO1, SSO2, SNC1; Schizosaccharomyces pombe 972h- psy1, syb1; Strongylocentrotus purpuratus GeneID_373401; Xenopus tropicalis stx1b, stx1a
Next: step 6, step 10

6. Dissociation
ACh → Acetyl CoA + choline
Catalysed by: AChE
Where:
  AChE: family of Homo sapiens BCHE, ACHE; Anopheles gambiae 1271774; Bos taurus ACHE, BCHE; Branchiostoma floridae LOC118408215, LOC118426894; Caenorhabditis briggsae A0AAE9J1K8; Caenorhabditis elegans ace-3, ace-1, ace-2, ace-4; Danio rerio ache; Gallus gallus BCHE; Mus musculus Bche, Ache; Pan troglodytes BCHE, ACHE; Rattus norvegicus Bche
Next: step 7, step 8

7. Transport
Acetyl CoA → Acetyl CoA [axon terminus]
Next: step 2

8. Heterodimer association
CHT1 [axon terminus] + choline → Complex (CHT1/choline) [axon terminus]
Next: step 1

9. Heterodimer association
Complex (beta/gamma/ delta) + Complex (alpha/alpha) → nAChR
Location: cytosol
Where:
  Complex (beta/gamma/ delta) = complex of delta, beta, gamma
  delta: family of Homo sapiens CHRND; Bos taurus CHRND; Danio rerio chrnd; Gallus gallus CHRND; Macaca mulatta CHRND; Mus musculus Chrnd; Rattus norvegicus Chrnd
  beta: family of Homo sapiens CHRNB4, CHRNB2, CHRNB1; Anopheles gambiae 1270461; Bos taurus CHRNB2, CHRNB1, CHRNB4; Caenorhabditis briggsae A0AAE9AFV8, A0AAE9FAI7, A0AAE9J370; Caenorhabditis elegans acr-2, acr-3, unc-29, lev-1; Danio rerio chrnb5a; Drosophila melanogaster nAChRbeta1; Gallus gallus CHRNB4; Macaca mulatta CHRNB2; Monodelphis domestica F6QDH4; Mus musculus Chrnb1, Chrnb4, Chrnb2; Pan troglodytes CHRNB2, CHRNB1, CHRNB4; Rattus norvegicus Chrnb2, Chrnb4, Chrnb1
  gamma: family of Homo sapiens CHRNG; Bos taurus CHRNG; Canis lupus familiaris CHRNG; Gallus gallus CHRNG; Mus musculus Chrng; Pan troglodytes CHRNG; Rattus norvegicus Chrng
  Complex (alpha/alpha) = complex of 2 alpha
  alpha: family of Homo sapiens CHRFAM7A, CHRNA7, CHRNA3, CHRNA10, CHRNA9, CHRNA4, CHRNA2, CHRNA6, CHRNA5, CHRNA1; Anopheles gambiae 1272988, AGAP002971, AGAP000138, AGAP002974, AGAP000329; Bos taurus CHRNA1, CHRNA3, CHRNA5, CHRNA9; Caenorhabditis briggsae A0AAE9E2P8; Caenorhabditis elegans acr-11, unc-38, acr-9, acr-16, unc-63; Canis lupus familiaris CHRNA9, CHRNA1; Danio rerio chrnb3a, chrna6, chrna7a, chrna2a, chrna1, chrna2b; Drosophila melanogaster nAChRalpha5, nAChRalpha3, nAChRalpha1, nAChRbeta2, nAChRalpha6, nAChRalpha2; Gallus gallus CHRNA8, CHRNA5, CHRNA9, CHRNA6, CHRNA2, CHRNA3, CHRNA1, CHRNB3, CHRNA7, CHRNA4; Macaca mulatta CHRNA7, CHRNA1, CHRNA4, CHRNA5, CHRNA3, CHRNA10, CHRNA6, CHRNA2, CHRNA9; Monodelphis domestica CHRNA1, A0A5F8GVJ8, CHRNA7; Mus musculus Chrnb3, Chrna4, Chrna6, Chrna3, Chrna7, Chrna1, Chrna5, Chrna9, Chrna2, Chrna10; Pan troglodytes CHRNA6, CHRNA10, CHRNA2, CHRNA7, CHRNA9, CHRNA1, CHRNA4, CHRNA5; Rattus norvegicus Chrna9, Chrna4, Chrnb3, Chrna3, Chrna7, Chrna10, Chrna2, Chrna6, Chrna1, Chrna5
  nAChR: family of Homo sapiens CHRNB3, CHRNA10, CHRNA9, CHRNB1, CHRNB4, CHRNA2, CHRNG, CHRNA6, CHRND, CHRNE, CHRFAM7A, CHRNA7, CHRNA3, CHRNA4, CHRNB2, CHRNA5, CHRNA1; Anopheles gambiae 1272988, AGAP002971, 1270461, AGAP000138, AGAP002974, AGAP000329; Bos taurus CHRNB2, CHRNA1, CHRNA5, CHRNA9, CHRNG, CHRNB4, CHRND, CHRNE, CHRNB1, CHRNA3, CHRNB3; Caenorhabditis briggsae A0AAE9F670, A0AAE9E2P8, A0AAE9FAI7, A0AAE9FLN5, A0AAE9EXB7, A0AAE9AFV8, A0AAE9J370; Caenorhabditis elegans acr-2, acr-11, unc-29, lgc-10, lgc-8, acr-18, acr-16, lev-8, des-2, acr-12, acr-14, acr-7, lgc-11, deg-3, acr-24, acr-8, acr-3, unc-38, acr-9, lgc-9, acr-6, acr-17, lev-1, unc-63, eat-2; Canis lupus familiaris CHRNA1, CHRNA9, CHRNG, CHRNB3; Danio rerio chrnd, chrna1, chrnb3a, chrna6, chrna7a, chrna2a, chrnb5a, chrna2b; Drosophila melanogaster nAChRalpha3, nAChRalpha1, nAChRalpha6, nAChRalpha2, nAChRbeta1, nAChRalpha5, nAChRbeta3, nAChRbeta2; Gallus gallus CHRNA8, CHRNA9, CHRNA6, CHRNA3, CHRNA7, CHRNA4, CHRNA5, CHRND, CHRNA2, CHRNA1, CHRNB4, CHRNB3, CHRNG; Macaca mulatta CHRNA4, CHRNA5, CHRNA3, CHRNA10, CHRNE, CHRNA6, CHRNA9, CHRND, CHRNA7, CHRNA1, CHRNB2, CHRNA2; Monodelphis domestica CHRNA1, A0A5F8GVJ8, CHRNA7, F6QDH4; Mus musculus Chrna4, Chrnd, Chrna3, Chrnb2, Chrna1, Chrna5, Chrna2, Chrna10, Chrnb3, Chrna6, Chrne, Chrna7, Chrnb1, Chrng, Chrnb4, Chrna9; Pan troglodytes CHRNA6, CHRNB1, CHRNA2, CHRNA7, CHRNB4, CHRNA9, CHRNA1, CHRNA4, CHRNA5, CHRNB2, CHRNB3, CHRNA10, CHRNG; Rattus norvegicus Chrnb4, Chrna9, Chrna4, Chrng, Chrnb3, Chrnb2, Chrna7, Chrna10, Chrnd, Chrnb1, Chrna3, Chrne, Chrna2, Chrna6, Chrna1, Chrna5
Next: step 10

10. State transition
nAChR → nAChR {active}
Location: cytosol
Catalysed by: ACh
Next: step 11, step 12

11. Transport
Na+ → Na+ [cytosol]
Activators (+): nAChR {active} [cytosol]

12. Transport
K+ [cytosol] → K+
Activators (+): nAChR {active} [cytosol]

13. State transition
Ca2+ channel → Ca2+ channel {active}
Location: sarcoplasmic reticulum
Regulated by: Na+ [cytosol]
Next: step 14

14. Transport
Ca2+ [sarcoplasmic reticulum] → Ca2+ [cytosol]
Activators (+): Ca2+ channel {active} [sarcoplasmic reticulum]

15. Heterodimer association
Myosin + Actin + ATP → Complex (Actin/Myosin) + ADP
Location: cytosol
Regulated by: Ca2+
Where:
  Myosin: family of Homo sapiens MYO7B, MYH4, MYH14, MYO19, MYO3B, MYO1G, MYO3A, MYO1B, MYH9, CTAGE4, MYO1A, MYO10, MYO1F, MYO5B, MYH15, MYH11, MYO1D, MYO5C, MYO7A, MYO18A, MYO9A, MYO15A, CTAGE15, MYH2, MYH10, MYO18B, MYH3, MYH6, MYO16, MYH1, MYO5A, MYO6, MYO1E, MYH8, MYH7, MYO1C, MYH7B, PLEKHH3, MYH13, CTAGE9; Anopheles gambiae AGAP000776, AGAP006479; Arabidopsis thaliana XI-B, VIII-2, XI-I, XI-J, VIII-B, XI-C, XI-2, XI-E, XI-F, XI-H, XI-K, XI-A, XI-G, VIII-A, VIII-1, XI-1; Aspergillus nidulans FGSC A4 csmA, myoA; Bos taurus MYH3, MYH9, MYO1B, MYH11, MYH14, PLEKHH3, MYH2, MYO3B, MYH7B, MYO5A, MYH7, MYO1F, MYO1C, MYH10, MYH4, MYO1E, MYO7A, MYH6, MYO10, MYH8, MYO1A, MYH1, MYH13; Caenorhabditis briggsae A0AAE9EK50, A0AAE9FBK0, A0AAE9JT52, A0AAE9F147, A0AAE9F7K9, A0AAE9JLY8, A0AAE9E3N8, A0AAE9J348, A0AAE9EMG0; Caenorhabditis elegans myo-1, F41H10.4, unc-54, npp-21, nmy-1, hum-4, myo-2, myo-6, hum-8, nmy-2, myo-3, lfi-1, hum-1, hum-7, nmy-3, hum-5, hum-6, hum-2, spe-15, myo-5; Canis lupus familiaris MYO1B, MYO6, MYO1C, MYO1F, MYH4, MYO1E, MYH11, MYO5A, MYH8, MYH16, MYH10, MYH7B, MYH9, MYH3, MYH1, MYH14; Danio rerio myh7l, myha, myo3a, myhz1.1, smyhc2, myhb, smyhc1, myh6, myhz1.3, myhz1.2, myhc4, myo7aa, A0A8M1N1X8, myh10, myh7, myhz2, myo1b; Dictyostelium discoideum myoC, myoA, myoJ, myoD, myoI, myoK, myoB, mhcA, myoE; Drosophila melanogaster jar, asp, Mhc, Myo95E, Mhcl, ninaC, DAAM, dachs, ck, Myo61F, Myo31DF, didum, zip, Myo28B1; Entamoeba histolytica HM-1:IMSS C4LUC7, EHI_110180; Gallus gallus MYH11, MYO5A, MYO6, MYH15, MYO1B, MYH10, MYH1B, MYO1C; Macaca mulatta MYO16, MYO1B, MYH11, MYO19, MYO1A, MYO3B, MYO3A, MYO10, MYO5A, MYO15A, MYH13, MYO7A, MYO18A, MYO6, MYO1E, MYO18B, MYH3, MYO1D, MYH4, F6PM91, MYH15; Monodelphis domestica MYH11, MYO1D, MYO1B, MYH16, MYO6, F7BS20, MYO1C, MYH7, F6YFT5, A0A5F8GKN4, MYH4; Mus musculus Myh4, Myo1e, Myh8, Myo1d, Myh13, Myo7b, Myo1f, Plekhh3, Myh6, Myo1b, Myh10, Myo16, Myh11, Myo18a, Myo3a, Myo6, Myo9b, Myh2, Myo9a, Myh1, Myo1g, Myh3, Myh9, Myo7a, Myo5b, Myo5a, Myh7b, Myh14, Myh7, Myo1c, Myo15a, Myo10; Neurospora crassa OR74A myo-1, myo2, NCU01440; Ornithorhynchus anatinus MYH11, MYO5A, MYH9, MYH16, MYO6; Oryza sativa Japonica Group Os03g0747900; Pan troglodytes MYH14, MYH2, MYO5C, MYO7B, MYH15, MYH13, MYH7B, MYO1A, MYO1B, MYO19, MYO16, MYO6, MYH8, MYO10, MYO3B, MYH1, MYO1G, MYO5B, MYH4, MYO1D, MYH11, MYO1C, MYO3A, PLEKHH3, MYH9, MYH10, MYO1E, MYO9B, MYO5A; Plasmodium falciparum 3D7 PF3D7_1329100, MyoA; Rattus norvegicus Myo10, Myh7b, Myo7a, Myh9, Myo5c, Myh10, Myh6, Myo5b, Myo15a, Myh14, Myo1e, Myo1f, Myo7b, Myo1d, Plekhh3, Myo16, Myh7, Myo5a, Myo9b, Myo6, Myo3a, Myo1c, Myo1g, Myo18a, Myo1b, Myh4; Saccharomyces cerevisiae S288C MYO3, MYO4, MYO2, MYO1, MYO5; Schizosaccharomyces pombe 972h- myo2, myo52, myo51, myo1, alm1, myo3, spo15; Strongylocentrotus purpuratus LOC577182
  Actin: family of Homo sapiens ACTA1, ACTB, ACTR1B, ACTR1A, ACTG2, ACTC1, ACTG1, ACTBL2, ACTA2; Anopheles gambiae Act5C, 1281358, 1281498; Arabidopsis thaliana ACT2, ACT12, ACT5, ACT7, ACT9, At2g42170, ACT4; Aspergillus nidulans FGSC A4 acnA; Bos taurus ACTA2, ACTB, ACTG1, ACTC1, ACTG2, ACTA1; Branchiostoma floridae LOC118430578, LOC118404043, LOC118430581, LOC118413262, LOC118428931, LOC118429847, LOC118429845, LOC118428830, LOC118429848, LOC118412592, LOC118428935, LOC118424557, LOC118429843, LOC118429846, LOC118411412, LOC118429849; Caenorhabditis briggsae A0AAE9EZP3, A0AAE9EA91; Caenorhabditis elegans act-4, act-3, act-2, act-5, act-1, arp-1; Canis lupus familiaris ACTR1A, ACTB; Chlamydomonas reinhardtii CHLRE_03g176833v5, CHLRE_13g603700v5; Ciona intestinalis F6SCP4, LOC100185123, LOC100176797; Cryptococcus deneoformans JEC21 CNA04650; Danio rerio acta1a, actr1b, actc2, F1RCB6, actb1, actb2, acta2, actc1b, acta1b; Dictyostelium discoideum act1, act10, act3, act18, act23, act22; Dictyostelium purpureum DICPUDRAFT_46519, DICPUDRAFT_48914, DICPUDRAFT_90232; Drosophila melanogaster Act57B, Arp53D, Act5C, Act79B, Act42A, Act87E, Act88F, Arp1; Entamoeba histolytica HM-1:IMSS EHI_107290; Eremothecium gossypii ATCC 10895 ACT1; Gallus gallus ACTG1L, ACTC1, ACTR1A, ACTG2, ACTG1, ACTB, ACTA1, ACTA2; Giardia lamblia ATCC 50803 GL50803_0040817; Leishmania major ACT; Macaca mulatta ACTG1, ACTR1A, ACTC1, ACTB, ACTG2, ACTR1B; Monodelphis domestica LOC103092677, LOC100029767, LOC130456557, LOC100020439, LOC100016601, ACTR1A, ACTC1, ACTG1, ACTG2, ACTBL2, ACTR1B; Monosiga brevicollis MONBRDRAFT_37852; Mus musculus Acta1, Actg1, Acta2, Actbl2, Actr1b, Actc1, Actb, Actg2, Actr1a; Mycosarcoma maydis UMAG_11232; Nematostella vectensis NEMVEDRAFT_v1g210933, NEMVEDRAFT_v1g188243, NEMVEDRAFT_v1g234494, NEMVEDRAFT_v1g242065, NEMVEDRAFT_v1g169611; Neurospora crassa OR74A act, ro-4; Ornithorhynchus anatinus LOC100092493, ACTB, ACTG2, LOC100073534; Oryza sativa Japonica Group Os05g0438800, ACT3, ACT2, ACT1, A0A0P0XZ28, Os12g0163700, Os05g0106600, ACT7; Pan troglodytes ACTA1, ACTB, ACTR1B, ACTBL2, ACTR1A, ACTC1; Parastagonospora nodorum SN15 A0A7U2I1Q5; Physcomitrium patens LOC112289521, LOC112289636, LOC112280574, LOC112281618, LOC112281251, LOC112287653; Plasmodium falciparum 3D7 PF3D7_0103800, ACT2, ACT1; Pristionchus pacificus WBGene00098673, WBGene00275837; Puccinia graminis f. sp. tritici CRL 75-36-700-3 PGTG_05488; Rattus norvegicus Actr1a, Actg2, Actc1, Actbl2, Acta1, Actr1b, Actb, Actg1; Saccharomyces cerevisiae S288C ACT1; Schizosaccharomyces pombe 972h- act1; Sclerotinia sclerotiorum 1980 UF-70 SS1G_08733; Strongylocentrotus purpuratus LOC581500, CYIIIA, LOC592912, LOC581650, CYIIIB; Trichomonas vaginalis G3 A0A8U0WPZ0, TVAG_512800, TVAG_054030, TVAG_090470; Trichoplax adhaerens TRIADDRAFT_56111, TRIADDRAFT_35956, TRIADDRAFT_49626, TRIADDRAFT_63375; Trypanosoma brucei brucei TREU927 Tb09.211.0620; Xenopus tropicalis actg1, actc1, actb, acta4, MGC75582, acta2; Yarrowia lipolytica CLIB122 ACT1
  Complex (Actin/Myosin) = complex of Actin, Myosin
Next: Muscle Contraction

Participating genes (86): ACHE, ACTA1, ACTA2, ACTB, ACTBL2, ACTC1, ACTG1, ACTG2, ACTR1A, ACTR1B, BCHE, CHAT, CHRFAM7A, CHRNA1, CHRNA10, CHRNA2, CHRNA3, CHRNA4, CHRNA5, CHRNA6, CHRNA7, CHRNA9, CHRNB1, CHRNB2, CHRNB3, CHRNB4, CHRND, CHRNE, CHRNG, CTAGE15, CTAGE4, CTAGE9, MYH1, MYH10, MYH11, MYH13, MYH14, MYH15, MYH2, MYH3, MYH4, MYH6, MYH7, MYH7B, MYH8, MYH9, MYO10, MYO15A, MYO16, MYO18A, MYO18B, MYO19, MYO1A, MYO1B, MYO1C, MYO1D, MYO1E, MYO1F, MYO1G, MYO3A, MYO3B, MYO5A, MYO5B, MYO5C, MYO6, MYO7A, MYO7B, MYO9A, PLEKHH3, SLC18A3, SLC44A3, SLC5A7, SLC6A8, SNAP23, SNAP25, SNAP29, STX11, STX16, STX19, STX1A, STX1B, STX4, VAMP1, VAMP2, VAMP3, VAMP8

These steps make up the pathway: Nicotinic acetylcholine receptor signaling pathway
PANTHER Pathway P00044

Outcomes:
- Muscle Contraction: regulated by: Complex (Actin/Myosin)

Nicotinic Acetylcholine Receptors are found on striated muscle at the neuromuscular junction and in the brain.
They are one of the best understood receptors, often used as the model ion channel/receptor. The understanding of these receptors' actions by Fatt and Katz (1952; J Physiol 117:109-128) led to a basic understanding of neuronal transmission of information.
When activated by acetylcholine released from nerves, these receptors depolarize the muscle cell and trigger muscle contraction.
The best known agonist for these receptors is nicotine, but nicotinic acetylcholine receptors in the brain (those effected by smoking cigarettes) are still relatively poorly understood compared to nicotinic acetylcholine receptors at the neuromuscular junction.
Website=http://www.ncbi.nlm.nih.gov/entrez/query.fcgi?cmd=Retrieve&db=pubmed&dopt=Abstract&list_uids=12494401
Website=http://www.ncbi.nlm.nih.gov/entrez/query.fcgi?cmd=Retrieve&db=pubmed&dopt=Abstract&list_uids=14754450
Website=http://www.ncbi.nlm.nih.gov/entrez/query.fcgi?cmd=Retrieve&db=pubmed&dopt=Abstract&list_uids=2099742
Website=http://www.unifr.ch/biochem/DREYER/Neurotransmitters/acetylcholine.htm
PMID: 12494401
PMID: 14754450
PMID: 2099742